Proposed role of glutaminase I (GLS1) and GTωA pathways in the metabolism of branched-chain amino acids in cancer
Metabolic Heterogeneity, Plasticity, and Adaptation to “Glutamine Addiction” in Cancer Cells: The Role of Glutaminase and the GTωA [Glutamine Transaminase—ω-Amidase (Glutaminase II)] Pathway. Arthur J. L. Cooper, et al. Biology (Basel). 2023 Aug;12(8). PMC10452834, F6

Proposed role of glutaminase I (GLS1) and GTωA pathways in the metabolism of branched-chain amino acids in cancer. The branched-chain amino acids in the cytosol stimulate the mTORC1 and, thus, increase cellular protein synthesis. The BCAAs are also transaminated into the corresponding α-keto acids in the cytosol and mitochondria by the action of BCAT1 and BCAT2, respectively. This process involves the conversion of α-ketoglutarate to l-glutamate (red arrows). The α-keto acids thus generated are converted to acyl-CoAs, which can be further metabolized to succinyl-CoA and enter the TCA cycle to generate useful energy. Thus, there is a net consumption of α-ketoglutarate by the action of the two BCATs. α-Ketoglutarate can potentially be replenished by the action of both GLS1 (followed by the GDH reaction (shown) or an l-glutamate-linked aminotransferase (not shown)) and the GTωA pathways (blue arrows). A consequence of this pathway interaction is that GLS1 inhibitors that are currently in human clinical trials such as CB-839 may lack full efficacy because the GTωA pathway can substitute for the GLS1 pathway to generate α-ketoglutarate, which will continue to be transaminated by the branched-chain amino acid aminotransferases. BCAA, branched-chain amino acid; BCAT1, branched-chain aminotransferase 1 (cytosolic); BCAT2, branched-chain aminotransferase 2 (mitochondrial); BCKA, branched-chain α-keto acid; Glu, l-glutamate; GLS1, glutaminase isozyme-1; Gln, l-glutamine; KGM, α-ketoglutaramate; KG, α-ketoglutarate; KMB, α-keto-γ-methylthiobutyrate; mTORC1, mammalian target of rapamycin complex 1; Met, l-methionine; TCA, tricarboxylic acid
